Reaction: H+ + NADPH + D-Galactose <-> NADP+ + Galactitol (SABIO-RK)

Bos taurus: glucuronate reductase (EC 1.1.1.19). Source: Inhibition of hexonate dehydrogenase and aldose reductase from bovine retina by sorbinil, statil, M79175 and valproate (PMID 3091036).
  D-Galactose + NADPH + H+ => Galactitol + NADP+; tissue retina; pH 6.2, 25 °C; Km(D-Galactose) 1 M
Bos taurus: aldehyde reductase (EC 1.1.1.21), AKR1B1 (P16116). Source: Inhibition of hexonate dehydrogenase and aldose reductase from bovine retina by sorbinil, statil, M79175 and valproate (PMID 3091036).
  H+ + NADPH + D-Galactose => NADP+ + Galactitol; tissue retina; pH 6.2, 25 °C; Km(D-Galactose) 0.036 M, Km(D-Galactose) 0.24 M
Candida intermedia: aldehyde reductase (EC 1.1.1.21). Source: Multiple forms of xylose reductase in Candida intermedia: comparison of their functional properties using quantitative structure-activity relationships, steady-state kinetic analysis, and pH studies (PMID 14690376).
  NADPH + D-Galactose => NADP+ + Galactitol; rate law Michaelis-Menten; pH 7, 25 °C; kcat/Km(D-Galactose) 2.49e+05 M^-1 s^-1, kcat 15.2 s^-1, concentration(NADPH) 0.00022 M, Km(D-Galactose) 6.1e-05 M
Cryptococcus flavus: aldehyde reductase (EC 1.1.1.21).
  D-Galactose + NADPH + H+ => NADP+ + Galactitol; rate law Michaelis-Menten; recombinant; pH 7, 25 °C; Km(D-Galactose) 1e-05 M, concentration(NADPH) 0.00022 M, kcat 9.6 s^-1, kcat/Km(D-Galactose) 9.4e+05 M^-1 s^-1
Homo sapiens: glucuronate reductase (EC 1.1.1.19). Source: The reduction of glyceraldehyde by human erythrocytes. L-hexonate dehydrogenase activity (PMID 4825223).
  H+ + NADPH + D-Galactose => Galactitol + NADP+; tissue erythrocyte; pH 7.4, 37 °C; Km(D-Galactose) 0.091 M, concentration(NADPH) 0.0002 M
Homo sapiens: alcohol dehydrogenase (NADP+) (EC 1.1.1.2), AKR1A1 (P14550). Source: Purification and properties of human liver aldehyde reductases (PMID 6753936).
  H+ + NADPH + D-Galactose => Galactitol + NADP+; tissue liver; rate law Michaelis-Menten; pH 7, 37 °C; Km(D-Galactose) 0.543 M, concentration(NADPH) 0.0001 M
Homo sapiens: aldehyde reductase (EC 1.1.1.21), AKR1B10 (O60218). Source: Identification and characterization of a novel human aldose reductase-like gene (PMID 9565553).
  H+ + NADPH + D-Galactose => NADP+ + Galactitol; rate law Michaelis-Menten; recombinant; pH 7, 30 °C; kcat 1.133 s^-1, concentration(NADPH) 0.0002 M, Km(D-Galactose) 0.034 M, concentration(D-Galactose) 0 to 0.02 M
Homo sapiens: aldehyde reductase (EC 1.1.1.21), AKR1B1 (P15121). Source: Purification and characterization of the recombinant human aldose reductase expressed in baculovirus system (PMID 1905957).
  D-Galactose + H+ + NADPH => Galactitol + NADP+; tissue retina; recombinant; 25 °C; kcat/Km(D-Galactose) 12.1 M^-1 s^-1, kcat 0.525 s^-1, concentration(NADPH) 0.00015 M, Km(D-Galactose) 0.0433 M
Homo sapiens: aldehyde reductase (EC 1.1.1.21), AKR1B1 (P15121). Source: Purification and characterization of human-brain aldose reductase (PMID 6814912).
  NADPH + H+ + D-Galactose => Galactitol + NADP+; tissue brain; rate law Michaelis-Menten; pH 7, 25 °C; Km(D-Galactose) 0.04 M, kcat 0.4 s^-1, concentration(NADPH) 8e-05 M
Homo sapiens: aldehyde reductase (EC 1.1.1.21), AKR1B1 (P15121). Source: Aldose reductase from human tissues (PMID 6815419).
  H+ + NADPH + D-Galactose => NADP+ + Galactitol; tissue brain; rate law Michaelis-Menten; pH 7; concentration(NADPH) 8e-05 M, Vmax 4.567e-06 mol s^-1 g^-1, Km(D-Galactose) 0.11 M
Homo sapiens: aldehyde reductase (EC 1.1.1.21), AKR1B1 (P15121). Source: Identification and characterization of a novel human aldose reductase-like gene (PMID 9565553).
  D-Galactose + H+ + NADPH => NADP+ + Galactitol; rate law Michaelis-Menten; recombinant; pH 6.2, 30 °C; Km(D-Galactose) 0.021 M, kcat 3.7 s^-1, concentration(NADPH) 0.0002 M, concentration(D-Galactose) 0 to 0.02 M
Mus musculus: alcohol dehydrogenase (NADP+) (EC 1.1.1.2). Source: Resolution and partial characterization of two aldehyde reductases of mammalian liver (PMID 15991).
  D-Galactose + NADPH => NADP+ + Galactitol; tissue liver; pH 6.4, 25 °C; Km(D-Galactose) 0.333 M, Vmax 0.0001 katal l^-1, concentration(NADPH) 7.5e-05 M
Oryctolagus cuniculus: aldehyde reductase (EC 1.1.1.21), AKR1B1 (P15122). Source: Effects of elevated glucose concentrations on the metabolism of the aortic wall (PMID 4640951).
  D-Galactose + NADPH + H+ => Galactitol + NADP+; tissue aorta; pH 6.2, 30 °C; Km(D-Galactose) 0.29 M, concentration(NADPH) 0.0001 M
Trichoderma reesei: With NAD(+) or NADP(+) as acceptor (EC 1.1.1), xyl1 (Q876L8). Source: The D-xylose reductase of Hypocrea jecorina is the major aldose reductase in pentose and D-galactose catabolism and necessary for beta-galactosidase and cellulase induction by lactose (PMID 17924946).
  D-Galactose + NADPH + H+ => Galactitol + NADP+; rate law Michaelis-Menten; recombinant; pH 7, 30 °C; Vmax 1.8e-05 ± 1e-06 katal g^-1, concentration(NADPH) 0.00015 M, Km(D-Galactose) 0.082 ± 0.007 M, concentration(D-Galactose) 0.005 to 0.1 M, kcat 1.28 ± 0.06 s^-1, kcat/Km(D-Galactose) 16 ± 2 M^-1 s^-1
  NADP+ + Galactitol => D-Galactose + H+ + NADPH; rate law Michaelis-Menten; recombinant; pH 8.6, 30 °C; kcat/Km(Galactitol) 4 ± 1 M^-1 s^-1, kcat 0.69 ± 0.08 s^-1, concentration(NADP+) 0.00015 M, Vmax 9e-06 ± 1e-06 katal g^-1, Km(Galactitol) 0.155 ± 0.026 M, concentration(Galactitol) 0.005 to 0.1 M